BLK proto-oncogene, Src family tyrosine kinase
Class: enzyme
Family: Src family
Genes: human BLK; mouse Blk; rat Blk

Ligands:
Approved drug: acalabrutinib (inhibitor, inhibition; pIC50 6.0; human; PMID 26641137)
Approved drug: ibrutinib (inhibitor, inhibition; pIC50 9.3; human; PMID 22394077)
Approved drug: ibrutinib (inhibitor, inhibition; pIC50 10.0; human; PMID 26641137)
CEP-11981 (inhibitor, inhibition; pIC50 8.1; human; PMID 22148921)
JNJ-64264681 (inhibitor, inhibition; pIC50 5.5; human; PMID 36314537)
PRN694 (inhibitor, inhibition; pIC50 6.9; human; PMID 25593320)
WZ4002 (inhibitor, inhibition; pKd 6.7; human; PMID 20033049)
ZAK inhibitor 6p (inhibitor, inhibition; pKd 6.7; human; PMID 31244114)
compound 2 [PMID: 15546730] (inhibitor, inhibition; pIC50 9.0; human; PMID 15546730)
compound 25 [PMID: 31260299] (inhibitor, inhibition; pIC50 6.8; human; PMID 31260299)
compound 31 [PMID: 24915291] (inhibitor, inhibition; pIC50 8.6; human; PMID 24915291)
compound 38 [PMID: 24915291] (inhibitor, inhibition, non-selective; pIC50 8.4; human; PMID 24915291)
compound 9 [PMID: 26006010] (inhibitor, inhibition; pIC50 7.2; human; PMID 26006010)
eCF506 (inhibitor, inhibition, family selective; pIC50 8.3; human; PMID 27115835)
nemtabrutinib (inhibitor, inhibition; pIC50 8.0; human; PMID 30093506)